Organism: Chromobacterium violaceum (strain ATCC 12472 / DSM 30191 / JCM 1249 / CCUG 213 / NBRC 12614 / NCIMB 9131 / NCTC 9757 / MK)

Member: tRNA-cytidine(32) 2-sulfurtransferase, gene ttcA (CV_4131), UniProt Q7NQK6, EC 2.8.1.-
  cytidine(32) in tRNA + S-sulfanyl-L-cysteinyl-[cysteine desulfurase] + AH2 + ATP => 2-thiocytidine(32) in tRNA + L-cysteinyl-[cysteine desulfurase] + A + AMP + diphosphate + H(+) [RHEA:57048]
  Cofactors: Mg(2+), [4Fe-4S] cluster
  Location: Cytoplasm
  Function: Catalyzes the ATP-dependent 2-thiolation of cytidine in position 32 of tRNA, to form 2-thiocytidine (s(2)C32). The sulfur atoms are provided by the cysteine/cysteine desulfurase (IscS) system.
  Evidence for the pathway: by sequence model

Pathway: tRNA modification in Chromobacterium violaceum (strain ATCC 12472 / DSM 30191 / JCM 1249 / CCUG 213 / NBRC 12614 / NCIMB 9131 / NCTC 9757 / MK).
